Left side:
- biotinate sulfoxide [biotinate sulfoxide(1−)]: CHEBI:62046; formula C10H15N2O4S, charge -1; SMILES O=C([O-])CCCC[C@H]1[C@H]2NC(=O)N[C@H]2CS1=O
- NADPH [NADPH(4−)]: CHEBI:57783; formula C21H26N7O17P3, charge -4; SMILES NC(=O)C1=CN([C@@H]2O[C@H](COP(=O)([O-])OP(=O)([O-])OC[C@H]3O[C@@H](n4cnc5c(N)ncnc54)[C@H](OP(=O)([O-])[O-])[C@@H]3O)[C@@H](O)[C@H]2O)C=CC1
- H(+) [hydron]: CHEBI:15378; formula H, charge 1; SMILES [H+]
Right side:
- biotin [biotinate]: CHEBI:57586; formula C10H15N2O3S, charge -1; SMILES O=C([O-])CCCC[C@@H]1SC[C@@H]2NC(=O)N[C@@H]21
- NADP(+) [NADP(3−)]: CHEBI:58349; formula C21H25N7O17P3, charge -3; SMILES NC(=O)c1ccc[n+]([C@@H]2O[C@H](COP(=O)([O-])OP(=O)([O-])OC[C@H]3O[C@@H](n4cnc5c(N)ncnc54)[C@H](OP(=O)([O-])[O-])[C@@H]3O)[C@@H](O)[C@H]2O)c1
- H2O [water]: CHEBI:15377; formula H2O, charge 0; SMILES O
Reaction SMILES (left to right): [H][C@]12CS(=O)[C@@H](CCCCC(=O)[O-])[C@@]1([H])NC(=O)N2.NC(=O)C1=CN([C@@H]2O[C@H](COP(=O)([O-])OP(=O)([O-])OC[C@H]3O[C@@H](N4C=NC5=C4N=CN=C5N)[C@H](OP(=O)([O-])[O-])[C@@H]3O)[C@@H](O)[C@H]2O)C=CC1.[H+]>>[H][C@]12CS[C@@H](CCCCC(=O)[O-])[C@@]1([H])NC(=O)N2.NC(=O)C1=CC=C[N+]([C@@H]2O[C@H](COP(=O)([O-])OP(=O)([O-])OC[C@H]3O[C@@H](N4C=NC5=C4N=CN=C5N)[C@H](OP(=O)([O-])[O-])[C@@H]3O)[C@@H](O)[C@H]2O)=C1.[H]O[H]
Status: approved, chemically balanced.

Literature: PMID:9013576

These participants make up RHEA:30535: biotinate sulfoxide + NADPH + H(+) = biotin + NADP(+) + H2O
